(Man)1(*)2 (cpd21677) in ModelSEED biochemistry

KEGG G10542

Formed in:
- H2O + 2 1,6-alpha-D-Mannosyloligosaccharide <=> D-Mannose + (Man)1(*)2 (rxn39620)
- H2O + (Man)1(*)2 <=> D-Mannose + (Man)1(*)2 (rxn39621)
- H2O + (Man)1(*)2 <=> D-Mannose + (Man)1(*)2 (rxn39622)